Pathway figure: Putative Cu delivery pathway for cbb3 and aa3-Cox in C
Paper: Unraveling the pathway of copper delivery to cytochrome c oxidases in the free-living bacterium Caulobacter vibrioides. Hala Kasmo, et al. J Biol Chem. 2025 Nov;301(11). PMC12617631, F6
Candidate Homo sapiens genes, from OCR of the figure and alias matching: PCCA, SCO1, SCO2

Caption: Putative Cu delivery pathway for cbb3 and aa3-Cox in C. vibrioides.aa3-Cox route (in black): Cu ions (orange spheres) are imported into the periplasm through a TonB-dependent receptor, TccA, in the outer membrane (OM). Once in the periplasm, PccA and CtaG bind Cu and deliver it to the CuA and CuB centers, respectively. A Cu exchange between PccA and CtaG is considered. cbb3-Cox route (in gray): Cu is imported from the periplasm to the cytoplasm by a potential importer, FixI mediates the export, the exact transport mechanism, and the presence of a cytoplasmic Cu chaperone remain unknown. Once in the periplasm, Cu is delivered to the chaperone PccA, which probably interacts with Sco1 and ScoC2 to facilitate insertion of Cu into the CuB center of the catalytic CcoN subunit of cbb3-Cox. Together, these components ensure proper and safe incorporation of Cu into both CuA and CuB centers, which are essential for Cox function and respiratory activity in C. vibrioides. Solid arrows depict proven pathways or data, while dashed arrows represent speculative or unconfirmed interactions
